CCL22: pathway-derived functional interactions
Reactome functional interaction network. Organism: Homo sapiens.

CCL22 is acted on by [expression control] CEBPB, STAT3, TFAP2C.
CCL22 is functionally linked, without direction, to [same complex, shared input] ACKR2.